ThioS (cpd30016) in ModelSEED biochemistry

Formed in:
- CDP + ReThio <=> H2O + Deoxy-CDP + ThioS (rxn34037, EC 1.17.4.1)
- Uracil Diphosphate + ReThio <=> H2O + Deoxy-UDP + ThioS (rxn34047, EC 1.17.4.1)
- ADP + ReThio <=> H2O + Deoxy-ADP + ThioS (rxn34060, EC 1.17.4.1)
- GDP + ReThio <=> H2O + Deoxy-GDP + ThioS (rxn34065, EC 1.17.4.1)